MNXR173328: 2,5-Diaminopentanoate:2-oxoglutarate aminotransferase

Reaction: D-ornithine (MNXM1148) + 2-oxoglutarate (MNXM1368744) = 5-amino-2-oxopentanoate (MNXM1714) + L-glutamate (MNXM741173)
Mass and charge balanced.
Compounds:
- D-ornithine (MNXM1148; chebi:57668), C5H13N2O2, charge 1, SMILES [NH3+]CCC[C@@H]([NH3+])C(=O)[O-]
- 2-oxoglutarate (MNXM1368744; chebi:16810), C5H4O5, charge -2, SMILES O=C([O-])CCC(=O)C(=O)[O-]
- 5-amino-2-oxopentanoate (MNXM1714; chebi:58802), C5H9NO3, charge 0, SMILES [NH3+]CCCC(=O)C(=O)[O-]
- L-glutamate (MNXM741173; chebi:29985), C5H8NO4, charge -1, SMILES [NH3+][C@@H](CCC(=O)[O-])C(=O)[O-]
EC numbers: 2.6.1.8 (Deleted entry)

The same reaction in each source database:
- ModelSEED rxn15394 (2,5-Diaminopentanoate:2-oxoglutarate aminotransferase; R03248): 2-Oxoglutarate + D-Ornithine = L-Glutamate + 2-Oxo-5-aminovalerate
